Curated chemical-gene interactions, Comparative Toxicogenomics Database
Organism: Rattus norvegicus

The compound results in increased expression of mRNA:
- Ahrr, Aldh3a1, Tiparp (PMID 29738842)
- Cyp1a1 (PMID 15352264)
- Cyp1b1 (PMID 25654323)

The compound results in increased activity of protein:
- Ahr (PMID 11339718)
- Cyp1a1 (PMID 16750337)

The compound results in increased expression of protein:
- Cyp1a1 (PMID 15352264)

The compound results in decreased activity of protein:
- Cyp1a2 (PMID 15659567)

Interactions in context:
- the compound binds to and results in increased activity of AHR protein (PMID 12850102, 15352264)
- the compound inhibits the reaction [Tetrachlorodibenzodioxin results in increased activity of AHR protein] (PMID 11339718)
- the compound promotes the reaction [Tetrachlorodibenzodioxin results in increased activity of AHR protein] (PMID 15352264)
- the compound inhibits the reaction [Tetrachlorodibenzodioxin results in increased expression of CYP1A1 mRNA] (PMID 16750337)
- [Tetrachlorodibenzodioxin co-treated with the compound] results in increased expression of CYP1A1 protein (PMID 11339718)

Effects on cell and tissue processes:
- the compound results in increased glucuronosyltransferase activity, in Microsomes, Liver (PMID 34560258)
- the compound affects L-ascorbic acid metabolic process, in Urine (PMID 34560258)
- [the compound affects L-ascorbic acid metabolic process] which results in increased abundance of Ascorbic Acid, in Urine (PMID 34560258)
- the compound affects retinoid metabolic process, in Liver (PMID 34560258)
- the compound affects retinoid metabolic process, in Kidney (PMID 34560258)

Compound: 2,3,3',4,4',5-hexachlorobiphenyl (MeSH C087667)
